EC 2.4.1.92: (N-acetylneuraminyl)-galactosylglucosylceramide N-acetylgalactosaminyltransferase (BRENDA) (part 1 of 3)
Reaction: UDP-N-acetyl-alpha-D-galactosamine + O-(N-acetyl-alpha-neuraminyl)-(2->3)-O-beta-D-galactopyranosyl-(1->4)-beta-D-glucopyranosyl-(1<->1)-ceramide = UDP + O-2-(acetylamino)-2-deoxy-beta-D-galactopyranosyl-(1->4)-O-[N-acetyl-alpha-neuraminyl-(2->3)]-O-beta-D-galactopyranosyl-(1->4)-beta-D-glucopyranosyl-(1<->1)-ceramide
Class: Transferases > Glycosyltransferases > Hexosyltransferases
Synonyms: acetylgalactosaminyltransferase, acetylgalactosaminyltransferase, uridine diphosphoacetylgalactosamine-ganglioside GM3, beta 1,4-N-acetylgalactosaminyltransferase-A, beta-(1-4)-N-acetylgalactosaminyltransferase, beta-(1->4)-N-acetylgalactosaminyltransferase, beta-1,4 N-acetylgalactosaminyltransferase 1, beta-1,4-N-acetyl-galactosaminyltransferase 1, beta-1,4-N-acetylgalactosaminyl-transferase, beta-1,4-N-acetylgalactosyltransferase II, beta1,4-N-acetylgalactosaminyltransferase, beta4GalNAc-T1, beta4GalNAcT, beta4GalNAcT-II, beta4GalNAcTA, betaGalNAc-T4, CgtA, CJL-30, GA2/GM2/GD2/GT2-synthase, GALGT, Galgt1, GalNAcT, ganglioside GM2 synthase, ganglioside GM3 acetylgalactosaminyltransferase, GD2 synthase, GD2 synthetase, GD2/GM2 synthase, GM2 synthase, GM2/GD2 synthase, GM2/GD2-synthase, GM2S, GM3 synthase, GM3S, N-acetylgalactosaminyltransferase I, Sda beta-1,4-N-acetylgalactosaminyltransferase II, ST3Gal V, UDP acetylgalactosamine-(N-acetylneuraminyl)-D-galactosyl-D-glucosylceramide, UDP-N-acetylgalactosamine GM3 N-acetylgalactosaminyltransferase, UDP-N-acetylgalactosaminyltransferase I, uridine diphosphoacetylgalactosamine-acetylneuraminylgalactosylglucosylceramide, uridine diphosphoacetylgalactosamine-ganglioside GM3 acetylgalactosaminyltransferase, uridine diphosphoacetylgalactosamine-hematoside acetylgalactosaminyltransferase
KEGG pathways: Glycosphingolipid biosynthesis - ganglio series
MetaCyc pathways: ganglio-series glycosphingolipids biosynthesis

Protein:
- Rattus norvegicus, Homo sapiens, Mus musculus, Cricetulus griseus, Drosophila melanogaster, Campylobacter jejuni, Campylobacter jejuni O:36 [Scheideler 1986, Dicesare 1971, Senn 1981, Nagata 1992, Hashimoto 1993, Pohlentz 1988a, Nagai 1987, Yanagisawa 1987, Li 2000, Daniotti 2000, Klein 1987a, Yusuf 1987, Ardail 2003, Giraudo 2003, Sasaki 2007, Haines 2007, Ramakrishnan 2007, Jacques 2006, Wang 2008, Ootsuka 2008, Pukin 2008, Prinetti 2010, Li 2008, Chen 2010, Ohmi 2009]
- further papers [Song 2011, Suzuki 2011, Liu 2010, Chumpen Ramirez 2017]
- embryo; Mus musculus [Bieberich 2002]
- expression in CHO-Lec8 cells; Caenorhabditis elegans [Kawar 2005]
- expression in baculovirus system, membrane-bound complete enzyme and soluble domain; Mus musculus [Wendeler 2003]
- isoforms betaGalNAcTA and betaGalNAcTB; Drosophila melanogaster [Haines 2005]
- B4GALNT1 (Q00973); Homo sapiens [Jaskiewicz 1996, Zhu 1997, Haraguchi 1995, Ruan 1995, Furukawa 2002, Li 2001, Martinez 2007]
- B4GALNT1 (Q00973) (gene B4GALNT1); Homo sapiens [Miyata 2014, Harlalka 2013]
- B4galnt1 (Q09200); Mus musculus [Furukawa 2002, Furukawa 2008]
- B4galnt1 (Q09200) (alpha-L-iduronidase (IDUA) knockout mutant variant, gene B4GALNT1); Mus musculus, Mus musculus C57BL/6 [Kreutz 2013]
- B4galnt1 (Q10468); Rattus norvegicus [Klein 1987b, Pohlentz 1988b]
- B4GALNT4 (Q76KP1); Homo sapiens [Gotoh 2004]
- Q6J4T9; Trichoplusia ni [Vadaie 2004]

Reaction and mechanism:
- UDP-N-acetyl-alpha-D-galactosamine + O-(N-acetyl-alpha-neuraminyl)-(2->3)-O-beta-D-galactopyranosyl-(1->4)-beta-D-glucopyranosyl-(1<->1)-ceramide = UDP + O-2-(acetylamino)-2-deoxy-beta-D-galactopyranosyl-(1->4)-O-[N-acetyl-alpha-neuraminyl-(2->3)]-O-beta-D-galactopyranosyl-(1->4)-beta-D-glucopyranosyl-(1<->1)-ceramide (mechanism); Rattus norvegicus [Pohlentz 1988a]
- UDP-N-acetyl-alpha-D-galactosamine + O-(N-acetyl-alpha-neuraminyl)-(2->3)-O-beta-D-galactopyranosyl-(1->4)-beta-D-glucopyranosyl-(1<->1)-ceramide = UDP + O-2-(acetylamino)-2-deoxy-beta-D-galactopyranosyl-(1->4)-O-[N-acetyl-alpha-neuraminyl-(2->3)]-O-beta-D-galactopyranosyl-(1->4)-beta-D-glucopyranosyl-(1<->1)-ceramide (residue 285 determines the donor substrate specificity of the enzyme, catalytic binding pocket structure, overview); Drosophila melanogaster, Homo sapiens [Ramakrishnan 2007]

Natural substrates and products:
- during evolution, beta4Gal-T1 appears as a result of the single amino acid substitution of Tyr or Phe for Leu or Ile in the invertebrate beta4GalNAc-T1, overview; Drosophila melanogaster, Homo sapiens [Ramakrishnan 2007]
- the enzyme synthesizes the LacdiNAc structures, with GalNAcbeta1,4GlcNAc, on several glycoproteins and glycosphingolipids, including N-glycans, O-glycans, and the arthro-series GSLs, GalNAcbeta1,4Glc-NAcbeta1,3Manbeta1,4Glcbeta1Cer, and neutral GSLs, in vitro and in vivo, the GalNAcbeta1,4GlcNAc, i.e. LacdiNAc or LDN, structure is a more common structural feature in invertebrate glycoconjugates when compared with the Galbeta1,4GlcNAc, i.e. LacNAc or LN, structure; Drosophila melanogaster [Sasaki 2007]
- UDP-N-acetyl-alpha-D-galactosamine + ganglioside GM3 -> UDP + ganglioside GM2; Homo sapiens [Miyata 2014]
- UDP-N-acetyl-D-galactosamine + (N-acetylneuraminyl)-D-galactosyl-D-glucosylceramide -> UDP + N-acetyl-D-galactosaminyl-(N-acetylneuraminyl)-D-galactosyl-D-glucosylceramide (involved in biosynthesis of gangliosides in brain); Rattus norvegicus [Dicesare 1971]
- UDP-N-acetyl-D-galactosamine + (N-acetylneuraminyl)-D-galactosyl-D-glucosylceramide -> UDP + N-acetyl-D-galactosaminyl-(N-acetylneuraminyl)-D-galactosyl-D-glucosylceramide (model for ganglioside biosynthesis); Rattus norvegicus [Pohlentz 1988a]
- UDP-N-acetyl-D-galactosamine + (N-acetylneuraminyl)-D-galactosyl-D-glucosylceramide -> UDP + N-acetyl-D-galactosaminyl-(N-acetylneuraminyl)-D-galactosyl-D-glucosylceramide (relative glycosyltransferase levels involved in determining the ganglioside composition of cells); Homo sapiens [Ruan 1995]
- UDP-N-acetyl-D-galactosamine + 1-O-[O-(N-acetyl-alpha-neuraminosyl)-(2-3)-O-beta-D-galactopyranosyl-(1-4)-beta-D-glucopyranosyl]-ceramide -> ? (ganglioside GM3); Campylobacter jejuni, Campylobacter jejuni O:36 [Jacques 2006]
- UDP-N-acetyl-D-galactosamine + 1-O-[O-(N-acetyl-alpha-neuraminosyl)-(2-3)-O-beta-D-galactopyranosyl-(1-4)-beta-D-glucopyranosyl]-ceramide -> UDP + 1-O-[O-2-(acetylamino)-2-deoxy-beta-D-galactopyranosyl-(1-4)-O-[N-acetyl-alpha-neuraminosyl-(2-3)]-O-beta-D-galactopyranosyl-(1-4)-beta-D-glucopyranosyl]-ceramide; Campylobacter jejuni, Campylobacter jejuni O:36 [Jacques 2006]
- UDP-N-acetyl-D-galactosamine + 1-O-[O-2-(acetylamino)-2-deoxy-beta-D-galactopyranosyl-(1-4)-O-[N-acetyl-alpha-neuraminosyl-(2-3)]-O-beta-D-galactopyranosyl-(1-4)-beta-D-glucopyranosyl]-ceramide -> ? (ganglioside GM2); Campylobacter jejuni, Campylobacter jejuni O:36 [Jacques 2006]

Substrates and products:
- acceptor specificity; Rattus norvegicus [Klein 1987a]
- carbohydrate-protein conjugate enzyme activity with truncated ceramides, analogues of GM3 and GM2 gangliosides, compound sythesis, overview; Campylobacter jejuni, Campylobacter jejuni O:36 [Jacques 2006]
- enzyme shows similar specificities for O-and N-glykans. Efficiency of transfer decreases as the number of antennas increases; Homo sapiens [Gotoh 2004]
- no activity with donor UDP-galactose, the enzyme synthesizes the LacdiNAc structures, with GalNAcbeta1,4GlcNAc, on several glycoproteins and glycosphingolipids, including N-glycans, O-glycans, and the arthro-series GSLs, such as GalNAcbeta1,4Glc-NAcbeta1,3Manbeta1,4Glcbeta1Cer, and neutral GSLs, in vitro and in vivo; Drosophila melanogaster [Sasaki 2007]
- no in vitro transfer of substrates other than UDP-N-acetylgalactosamine to synthetic N-glycans; Trichoplusia ni [Vadaie 2004]
- no substrate: N-acetylglucosamine; Rattus norvegicus [Dicesare 1971]
- no substrate: blood type H glycoprotein, deglucosylated bovine submaxillary mucin, various ceramides; Rattus norvegicus [Yanagisawa 1987]
- no substrate: lactosylceramide, sialylparagloboside, GM1b(N-glycolylneuraminic acid), GD1a(N-acetylneuraminic acid), GT1b(N-acetylneuraminic acid), GQ1b(N-acetylneuraminic acid), GM1a(N-acetylneuraminic acid), GD1b(N-acetylneuraminic acid), globoside; Mus musculus [Hashimoto 1993]
- overview on substrate specificity; Homo sapiens [Furukawa 2002]
- poor substrate: GM2-, GM1-, GD1b- and GT1-gangliosides and various ceramides; Rattus norvegicus [Dicesare 1971]
- poor substrate: sialyllactose; Mus musculus [Hashimoto 1993]
- stable expression of enzyme in CHO-Lec8 cells, production of complex-type N-glycans quantitatively bearing LacdiNAc-structures on their antennae and containing repeating LacdiNAc-structures; Caenorhabditis elegans [Kawar 2005]
- the wild-type Drosophila beta4GalNAc-T1 enzyme binds to the mammary gland-specific protein alpha-lactalbumin; Drosophila melanogaster [Ramakrishnan 2007]
- GM3(O-acetyl-(N-glycolyl)neuraminic acid) + UDP-N-acetyl-D-galactosamine -> UDP + N-acetyl-D-galactosaminyl-GM3(O-acetyl-(N-glycolyl)neuraminic acid) (less effective substrate); Rattus norvegicus [Dicesare 1971]
- human glycoprotein hormone alpha-subunit + ? -> glycosylated human glycoprotein hormone alpha-subunit + ?; Caenorhabditis elegans [Kawar 2005]
- no substrates are SM4-ganglioside, Gb3- and Gb4-ceramide; products: (not stated); Rattus norvegicus [Nagai 1987]
- UDP-galactose + p-nitrophenyl-GlcNAc -> UDP + Gal-beta(1-4)GlcNAc-p-nitrophenyl (50% of activity with UDP-N-acetylgalactosamine); Trichoplusia ni [Vadaie 2004]
- UDP-GalNAc + 12-azidododecyl 5-(acetylamino)-3,5-dideoxy-beta-L-altro-non-2-ulopyranonosyl-(2->3)-beta-D-galactopyranosyl-(1->4)-beta-D-glucopyranoside -> UDP + 12-azidododecyl 2-(acetylamino)-2-deoxy-beta-D-galactopyranosyl-(1->4)-[5-(acetylamino)-3,5-dideoxy-beta-L-altro-non-2-ulopyranonosyl-(2->3)]-beta-D-galactopyranosyl-(1->4)-beta-D-glucopyranoside; Campylobacter jejuni [Pukin 2008]
- UDP-GalNAc + GlcNAcbeta1,3Fuc -> UDP + GalNAcbeta1,4GlcNAcbeta1,3Fuc (DNS-labeled acceptor substrate); Drosophila melanogaster [Sasaki 2007]
- UDP-GalNAc + n-octyl-beta-D-glucopyranoside -> UDP + GalNAcbeta(1-4)-glc-n-octyl; Mus musculus [Wendeler 2003]
- UDP-GalNAc + undec-10-enyl (5-acetamido-3,5-dideoxy-D-glycero-alpha-D-galacto-non-2-ulopyranosylonic acid)-(2->3)-beta-D-galactopyranosyl-(1->4)-beta-D-glucopyranoside -> UDP + undec-10-enyl (5-acetamido-3,5-dideoxy-D-glycero-alpha-D-galacto-non-2-ulopyranosylonic acid)-(2->3)-[2-acetamido-2-deoxy-beta-D-galactopyranosyl-(1->4)]-beta-D-galactopyranosyl-(1->4)-beta-D-glucopyranoside; Campylobacter jejuni [Pukin 2008]
- UDP-GalNAc + undec-10-yn-1-yl 5-(acetylamino)-3,5-dideoxy-beta-L-altro-non-2-ulopyranonosyl-(2->3)-beta-D-galactopyranosyl-(1->4)-beta-D-glucopyranoside -> UDP + undec-10-yn-1-yl 2-(acetylamino)-2-deoxy-beta-D-galactopyranosyl-(1->4)-[5-(acetylamino)-3,5-dideoxy-beta-L-altro-non-2-ulopyranonosyl-(2->3)]-beta-D-galactopyranosyl-(1->4)-beta-D-glucopyranoside; Campylobacter jejuni [Pukin 2008]
- UDP-N-acetyl-alpha-D-galactosamine + ganglioside GD3 -> UDP + ganglioside GD2 (ganglioside GD3 i.e. 1-O-[O-(N-acetyl-alpha-neuraminyl)-(2->8)-O-(N-acetyl-alpha-neuraminyl)-(2->3)-O-beta-D-galactopyranosyl-(1->4)-beta-D-glucopyranosyl]-ceramide); Rattus norvegicus [Pohlentz 1988b]
- UDP-N-acetyl-alpha-D-galactosamine + ganglioside GM3 -> UDP + ganglioside GM2 (ganglioside GM3 i.e. 1-O-[O-(N-acetyl-alpha-neuraminyl)-(2->3)-O-beta-D-galactopyranosyl-(1->4)-beta-D-glucopyranosyl]-ceramide); Rattus norvegicus [Pohlentz 1988b]
- UDP-N-acetyl-alpha-D-galactosamine + ganglioside GM3 -> UDP + ganglioside GM2 (ganglioside GM3 i.e. 1-O-[O-(N-acetyl-alpha-neuraminyl)-(2->3)-O-beta-D-galactopyranosyl-(1->4)-beta-D-glucopyranosyl]-ceramideganglioside); Rattus norvegicus [Klein 1987b]
- UDP-N-acetyl-alpha-D-galactosamine + ganglioside GM3 amide -> UDP + ganglioside GM2 amide (10% of the activity with ganglioside GM3); Rattus norvegicus [Klein 1987b]
- UDP-N-acetyl-alpha-D-galactosamine + ganglioside GM3 methyl ester -> UDP + ganglioside GM2 methyl ester (13% of the activity with ganglioside GM3); Rattus norvegicus [Klein 1987b]
- UDP-N-acetyl-alpha-D-galactosamine + ganglioside GM3 methylamide -> UDP + ganglioside GM2 methylamide (1% of the activity with ganglioside GM3); Rattus norvegicus [Klein 1987b]
- UDP-N-acetyl-alpha-D-galactosamine + ganglioside lyso-GM3 -> UDP + ganglioside lyso-GM2 (28% of the activity with ganglioside GM3); Rattus norvegicus [Klein 1987b]
- UDP-N-acetyl-alpha-D-galactosamine + ganglioside N-acetyl-lyso-GM3 -> UDP + ganglioside N-acetyl-lyso-GM2 (160% of the activity with ganglioside GM3); Rattus norvegicus [Klein 1987b]
- UDP-N-acetyl-alpha-D-galactosamine + ganglioside N-octanoyl-lyso-GM3 -> UDP + ganglioside N-octanoyl-lyso-GM2 (122% of the activity with ganglioside GM3); Rattus norvegicus [Klein 1987b]
- UDP-N-acetyl-alpha-D-galactosamine + ganglioside N1-pyrenyl-dodecanoyl-lyso-GM3 -> UDP + ganglioside N1-pyrenyl-dodecanoyl-lyso-GM2 (102% of the activity with ganglioside GM3); Rattus norvegicus [Klein 1987b]
- UDP-N-acetyl-alpha-D-galactosamine + GD3(N-acetylneuraminic acid)-ganglioside -> UDP + GD2(N-acetylneuraminic acid)-ganglioside; Mus musculus [Hashimoto 1993]
- UDP-N-acetyl-alpha-D-galactosamine + GD3(N-glycolylneuraminic acid)-ganglioside -> UDP + GD2(N-glycolylneuraminic acid)-ganglioside; Mus musculus [Hashimoto 1993]
- UDP-N-acetyl-alpha-D-galactosamine + lactosylceramide -> UDP-N-acetyl-alpha-D-galactosamine + ganglioside GA2; Rattus norvegicus [Pohlentz 1988b]
- UDP-N-acetyl-D-galactosamine + (N-acetylneuraminyl)-D-galactosyl-D-glucosylceramide -> UDP + N-acetyl-D-galactosaminyl-(N-acetylneuraminyl)-D-galactosyl-D-glucosylceramide; Drosophila melanogaster, Homo sapiens [Haines 2007, Wang 2008]
- UDP-N-acetyl-D-galactosamine + (N-acetylneuraminyl)-D-galactosyl-D-glucosylceramide -> UDP + N-acetyl-D-galactosaminyl-(N-acetylneuraminyl)-D-galactosyl-D-glucosylceramide (73%-78% as effective as GM3(N-glycolylneuraminic acid); product: i.e. GM2(N-acetylneuraminic acid)-ganglioside); Mus musculus, Rattus norvegicus [Hashimoto 1993, Yanagisawa 1987]
- UDP-N-acetyl-D-galactosamine + (N-acetylneuraminyl)-D-galactosyl-D-glucosylceramide -> UDP + N-acetyl-D-galactosaminyl-(N-acetylneuraminyl)-D-galactosyl-D-glucosylceramide (from human spleen or rat liver); Homo sapiens [Senn 1981]
- UDP-N-acetyl-D-galactosamine + (N-acetylneuraminyl)-D-galactosyl-D-glucosylceramide -> UDP + N-acetyl-D-galactosaminyl-(N-acetylneuraminyl)-D-galactosyl-D-glucosylceramide (from human spleen or rat liver; product: i.e. GM2(N-acetylneuraminic acid)-ganglioside); Rattus norvegicus [Senn 1981]
- UDP-N-acetyl-D-galactosamine + (N-acetylneuraminyl)-D-galactosyl-D-glucosylceramide -> UDP + N-acetyl-D-galactosaminyl-(N-acetylneuraminyl)-D-galactosyl-D-glucosylceramide (i.e. GM3(N-acetylneuraminic acid), best substrate); Homo sapiens [Furukawa 2002]
- UDP-N-acetyl-D-galactosamine + (N-acetylneuraminyl)-D-galactosyl-D-glucosylceramide -> UDP + N-acetyl-D-galactosaminyl-(N-acetylneuraminyl)-D-galactosyl-D-glucosylceramide (i.e. GM3(N-acetylneuraminic acid), best substrate; product: i.e. GM2(N-acetylneuraminic acid)-ganglioside); Rattus norvegicus [Dicesare 1971]
- UDP-N-acetyl-D-galactosamine + (N-acetylneuraminyl)-D-galactosyl-D-glucosylceramide -> UDP + N-acetyl-D-galactosaminyl-(N-acetylneuraminyl)-D-galactosyl-D-glucosylceramide (less effective: GM3(O-acetyl-(N-glycolyl)neuraminic acid); product: i.e. GM2(N-acetylneuraminic acid)-ganglioside); Rattus norvegicus [Dicesare 1971]
- UDP-N-acetyl-D-galactosamine + (N-acetylneuraminyl)-D-galactosyl-D-glucosylceramide -> UDP + N-acetyl-D-galactosaminyl-(N-acetylneuraminyl)-D-galactosyl-D-glucosylceramide (product: i.e. GM2(N-acetylneuraminic acid)-ganglioside); Rattus norvegicus [Pohlentz 1988a, Klein 1987a, Yusuf 1987]
- UDP-N-acetyl-D-galactosamine + (N-acetylneuraminyl)-D-galactosyl-D-glucosylceramide -> UDP + N-acetyl-D-galactosaminyl-(N-acetylneuraminyl)-D-galactosyl-D-glucosylceramide i.e. GM2(N-acetylneuraminic acid)-ganglioside; Rattus norvegicus [Nagai 1987]
- UDP-N-acetyl-D-galactosamine + GD3-ganglioside -> UDP + GD2-ganglioside; Rattus norvegicus, Homo sapiens [Pohlentz 1988a, Furukawa 2002, Ootsuka 2008]
- UDP-N-acetyl-D-galactosamine + GD3-ganglioside -> UDP + GD2-ganglioside (GD3(N-glycolylneuraminic acid): 66% as effective as GM3(N-glycolylneuraminic acid), GD3(N-acetylneuraminic acid): 76% as effective as GM3(N-glycolylneuraminic acid)); Mus musculus [Hashimoto 1993]
- UDP-N-acetyl-D-galactosamine + GM3(N-acetylneuraminic acid)-ganglioside -> UDP + GM2(N-acetylneuraminic acid)-ganglioside; Mus musculus, Rattus norvegicus [Hashimoto 1993, Yanagisawa 1987]
- UDP-N-acetyl-D-galactosamine + GM3(N-glycolylneuraminic acid)-ganglioside -> UDP + GM2(N-glycolylneuraminic acid)-ganglioside (best substrate); Mus musculus, Rattus norvegicus [Hashimoto 1993, Yanagisawa 1987]
- UDP-N-acetyl-D-galactosamine + GM3(N-glycolylneuraminic acid)-ganglioside -> UDP + GM2(N-glycolylneuraminic acid)-ganglioside (not as effective as GM3(N-acetylneuraminic acid)); Rattus norvegicus [Dicesare 1971]
- UDP-N-acetyl-D-galactosamine + lactosylceramide -> UDP + GA2-ganglioside; Rattus norvegicus [Pohlentz 1988a]
- UDP-N-acetyl-D-galactosamine + N-acetylneuraminelactose -> UDP + N-acetyl-D-galactosaminyl-N-acetylneuraminelactose (i.e. sialyllactose); Rattus norvegicus [Yanagisawa 1987]
- UDP-N-acetyl-D-galactosamine + SM3-ganglioside best substrate, no substrates are SM4-ganglioside, Gb3- and Gb4-ceramide; products: UDP + SM2-ganglioside; Rattus norvegicus [Nagai 1987]
- UDP-N-acetylgalactosamine + GlcNAcbeta(1-3)GalNAcalpha-p-nitrophenol (core 3-p-nitrophenol) -> UDP + GalNAcbeta(1-4)GlcNAcbeta(1-3)GalNAcalpha-p-nitrophenol (20% of activity compared with N-acetylglucosamine-beta-benzyl); Homo sapiens [Gotoh 2004]
- UDP-N-acetylgalactosamine + GlcNAcbeta(1-6)(Galbeta1-3)GalNAcalpha-p-nitrophenol (core 2-p-nitrophenol) -> UDP + GalNAcbeta(1-4)GlcNAcbeta(1-6)(Galbeta1-3)GalNAcalpha-p-nitrophenol (15.2% of activity compared with N-acetylglucosamine-beta-benzyl); Homo sapiens [Gotoh 2004]
- UDP-N-acetylgalactosamine + GlcNAcbeta(1-6)GalNAcalpha-p-nitrophenol (core 6-p-nitrophenol) -> UDP + GalNAcbeta(1-4)GlcNAcbeta(1-6)GalNAcalpha-p-nitrophenol (190.7% of activity compared with N-acetylglucosamine-beta-benzyl); Homo sapiens [Gotoh 2004]
- UDP-N-acetylgalactosamine + N-acetylglucosamine-beta-benzyl -> N,N'-diacetyllactosediamine + benzol (product: formation of beta-1,4-linkage); Homo sapiens [Gotoh 2004]
- UDP-N-acetylgalactosamine + p-nitrophenyl-GlcNAc -> UDP + GalNac-beta(1-4)GlcNAc-p-nitrophenyl; Trichoplusia ni [Vadaie 2004]
- UDP-N-acetylglucosamine + p-nitrophenyl-GlcNAc -> UDP + GlcNAc-beta(1-4)GlcNAc-p-nitrophenyl (50% of activity with UDP-N-acetylgalactosamine); Trichoplusia ni [Vadaie 2004]

Metals and ions:
- no activation by Ba2+; Rattus norvegicus [Senn 1981]
- no activation by K+, Al3+; Rattus norvegicus [Dicesare 1971]
- no activation by Zn2+; Rattus norvegicus [Yanagisawa 1987]
- Ca2+ (activation, 27% as effective as Mn2+); Mus musculus [Hashimoto 1993]
- Ca2+ (not); Rattus norvegicus [Dicesare 1971, Senn 1981, Yanagisawa 1987]
- Ca2+ not; Rattus norvegicus [Nagai 1987]
- Cd2+ (activation, can replace Mn2+ to some extent); Rattus norvegicus [Senn 1981]
- Co2+ (62% as effective as Mn2+); Mus musculus [Hashimoto 1993]
- Co2+ (activation, can replace Mn2+ to some extent); Rattus norvegicus [Senn 1981]
- Co2+ (not); Rattus norvegicus [Yanagisawa 1987]
- Cu2+ (activation, can replace Ni2+ to some extent); Rattus norvegicus [Yanagisawa 1987]
- Fe2+; Rattus norvegicus [Yanagisawa 1987]
- Fe2+ (activation, can replace Mn2+); Rattus norvegicus [Senn 1981]
- Fe2+ (activation, can replace Ni2+ to some extent, 17% as effective as Mn2+); Mus musculus [Hashimoto 1993]
- Mg2+ (activation, 22% as effective as Mn2+); Mus musculus [Hashimoto 1993]
- Mg2+ (not); Rattus norvegicus [Dicesare 1971, Senn 1981, Yanagisawa 1987]
- Mg2+ not; Rattus norvegicus [Nagai 1987]
- Mn2+; Rattus norvegicus, Drosophila melanogaster [Dicesare 1971, Senn 1981, Nagai 1987, Sasaki 2007]
- Mn2+ (can replace Ni2+ to some extent); Rattus norvegicus [Yanagisawa 1987]
- Mn2+ (requirement, 2.5-10 mM); Mus musculus [Hashimoto 1993]
- Ni2+ (5% as effective as Mn2+); Mus musculus [Hashimoto 1993]
- Ni2+ (can replace Mn2+ to some extent); Rattus norvegicus [Senn 1981]
- Ni2+ (not); Rattus norvegicus [Dicesare 1971]
- Ni2+ (requirement, most active, 10-20 mM); Rattus norvegicus [Yanagisawa 1987]
- no activation by Zn2+; Rattus norvegicus [Nagai 1987]

References:
[Scheideler 1986] Scheideler, M.A.; Dawson, G. Direct demonstration of the activation of UDP-N-acetylgalactosamine: [GM3]N-acetylgalactosaminyltransferase by cyclic AMP (1986), J. Neurochem., 46, 1639-1643.
[Dicesare 1971] Dicesare, J.L.; Dain, J.A. The enzymic synthesis of ganglioside. IV. UDP-N-acetylgalactosamine: (N-acetylneuraminyl)-galactosylglucosyl ceramide N-acetylgalactosaminyltransferase in rat brain (1971), Biochim. Biophys. Acta, 231, 385-393.
[Senn 1981] Senn, H.J.; Cooper, C.; Warnke, P.C.; Wagner, M.; Decker, K. Ganglioside biosynthesis in rat liver. Characterization of UDP-N-acetylgalactosamine - GM3 acetylgalactosaminyltransferase (1981), Eur. J. Biochem., 120, 59-67.
[Nagata 1992] Nagata, Y.; Yamashiro, S.; Yodoi, J.; Lloyd, K.O.; Shiku, H.; Furukawa, K. Expression cloning of beta 1,4 N-acetylgalactosaminyltransferase cDNAs that determine the expression of GM2 and GD2 gangliosides [published erratum appears in J Biol Chem 1994 Mar 4;269(9):7045] (1992), J. Biol. Chem., 267, 12082-12089.
[Hashimoto 1993] Hashimoto, Y.; Sekine, M.; Iwasaki, K.; Suzuki, A. Purification and characterization of UDP-N-acetylgalactosamine GM3/GD3 N-acetylgalactosaminyltransferase from mouse liver (1993), J. Biol. Chem., 268, 25857-25864.
[Pohlentz 1988a] Pohlentz, G.; Klein, D.; Schwarzmann, G.; Schmitz, D.; Sandhoff, K. Both GA2, GM2, and GD2 synthases and GM1b, GD1a, and GT1b synthases are single enzymes in Golgi vesicles from rat liver (1988), Proc. Natl. Acad. Sci. USA, 85, 7044-7048.
[Nagai 1987] Nagai, K.I.; Ishizuka, I. Biosynthesis of monosulfogangliotriaosylceramide and GM2 by N-acetylgalactosaminyltransferase from rat brain (1987), J. Biochem., 101, 1115-1127.
[Yanagisawa 1987] Yanagisawa, K.; Taniguchi, N.; Makita, A. Purification and properties of GM2 synthase, UDP-N-acetylgalactosamine: GM3 beta-N-acetylgalactosaminyltransferase from rat liver (1987), Biochim. Biophys. Acta, 919, 213-220.
[Bieberich 2002] Bieberich, E.; MacKinnon, S.; Silva, J.; Li, D.D.; Tencomnao, T.; Irwin, L.; Kapitonov, D.; Yu, R.K. Regulation of ganglioside biosynthesis by enzyme complex formation of glycosyltransferases (2002), Biochemistry, 41, 11479-11487.
[Li 2000] Li, J.; Yen, T.Y.; Allende, M.L.; Joshi, R.K.; Cai, J.; Pierce, W.M.; Jaskiewicz, E.; Darling, D.S.; Macher, B.A.; Young, W.W., Jr. Disulfide bonds of GM2 synthase homodimers. Antiparallel orientation of the catalytic domains (2000), J. Biol. Chem., 275, 41476-41486.
[Jaskiewicz 1996] Jaskiewicz, E.; Zhu, G.; Taatjes, D.J.; Darling, D.S.; Zwanzig, G.E., Jr.; Young, W.W., Jr. Cloned beta1,4N-acetylgalactosaminyltransferase: subcellular localization and formation of disulfide bonded species (1996), Glycoconjugate J., 13, 213-223.
[Zhu 1997] Zhu, G.; Jaskiewicz, E.; Bassi, R.; Darling, D.S.; Young, W.W., Jr. beta1,4 N-Acetylgalactosaminyltransferase (GM2/GD2/GA2 synthase) forms homodimers in the endoplasmic reticulum: a strategy to test for dimerization of Golgi membrane proteins (1997), Glycobiology, 7, 987-996.
[Haraguchi 1995] Haraguchi, M.; Yamashiro, S.; Furukawa, K.; Takamiya, K.; Shiku, H.; Furukawa, K. The effects of the site-directed removal of N-glycosylation sites from beta-1,4-N-acetylgalactosaminyltransferase on its function (1995), Biochem. J., 312, 273-280.
[Ruan 1995] Ruan, S.; Raj, B.K.M.; Furukawa, K.; Lloyd, K.O. Analysis of melanoma cells stably transfected with b1,4GalNAc transferase (GM2/GD2 synthase) cDNA: relative glycosyltransferase levels play a dominant role in determining ganglioside expression (1995), Arch. Biochem. Biophys., 323, 11-18.
[Furukawa 2002] Furukawa, K.; Takamiya, K.; Furukawa, K. beta1,4-N-acetylgalactosaminyltransferase-GM2/GD2 synthase: a key enzyme to control the synthesis of brain-enriched complex gangliosides (2002), Biochim. Biophys. Acta, 1573, 356-362.
[Daniotti 2000] Daniotti, J.L.; Martina, J.A.; Giraudo, C.G.; Zurita, A.R.; Maccioni, H.J.F. GM3 alpha2,8-sialyltransferase (GD3 synthase): protein characterization and sub-Golgi location in CHO-K1 cells (2000), J. Neurochem., 74, 1711-1720.
[Li 2001] Li, J.; Rancour, D.M.; Allende, M.L.; Worth, C.A.; Darling, D.S.; Gilbert, J.B.; Menon, A.K.; Young, W.W., Jr. The DXD motif is required for GM2 synthase activity but is not critical for nucleotide binding (2001), Glycobiology, 11, 217-229.
[Klein 1987a] Klein, D.; Pohlentz, G.; Schwarzmann, G.; Sandhoff, K. Substrate specificity of GM2 and GD3 synthase of Golgi vesicles derived from rat liver (1987), Eur. J. Biochem., 167, 417-424.
[Yusuf 1987] Yusuf, H.K.M.; Schwarzmann, G.; Pohlentz, G.; Sandhoff, K. Oligosialogangliosides inhibit GM2- and GD3-synthesis in isolated Golgi vesicles from rat liver (1987), Biol. Chem. Hoppe-Seyler, 368, 455-462.
[Ardail 2003] Ardail, D.; Popa, I.; Bodennec, J.; Louisot, P.; Schmitt, D.; Portoukalian, J. The mitochondria-associated endoplasmic-reticulum subcompartment (MAM fraction) of rat liver contains highly active sphingolipid-specific glycosyltransferases (2003), Biochem. J., 371, 1013-1019.
[Gotoh 2004] Gotoh, M.; Sato, T.; Kiyohara, K.; Kameyama, A.; Kikuchi, N.; Kwon, Y.D.; Ishizuka, Y.; Iwai, T.; Nakanishi, H.; Narimatsu, H. Molecular cloning and characterization of beta1,4-N-acetylgalactosaminyltransferases IV synthesizing N,N'-diacetyllactosediamine (2004), FEBS Lett., 562, 134-140.
[Haines 2005] Haines, N.; Irvine, K.D. Functional analysis of Drosophila beta1,4-N-acetylgalactosaminyltransferases (2005), Glycobiology, 15, 335-346.
[Giraudo 2003] Giraudo, C.G.; Maccioni, H.J.F. Ganglioside glycosyltransferases organize in distinct multienzyme complexes in CHO-K1 cells (2003), J. Biol. Chem., 278, 40262-40271.
[Vadaie 2004] Vadaie, N.; Jarvis, D.L. Molecular cloning and functional characterization of a lepidopteran insect beta4-N-acetylgalactosaminyltransferase with broad substrate specificity, a functional role in glycoprotein biosynthesis, and a potential functional role in glycolipid biosynthesis (2004), J. Biol. Chem., 279, 33501-33518.
[Kawar 2005] Kawar, Z.S.; Haslam, S.M.; Morris, H.R.; Dell, A.; Cummings, R.D. Novel poly-GalNAcbeta1-4GlcNAc (LacdiNAc) and fucosylated poly-LacdiNAc N-glycans from mammalian cells expressing beta1,4-N-acetylgalactosaminyltransferase and alpha1,3-fucosyltransferase (2005), J. Biol. Chem., 280, 12810-12819.
[Wendeler 2003] Wendeler, M.; Reilaender, H.; Hoernschemeyer, J.; Schwarzmann, G.; Kolter, T.; Sandhoff, K. Recombinant ganglioside GM2 synthase-expression in insect cells and enzyme assay (2003), Methods Enzymol., 363, 476-489.
[Sasaki 2007] Sasaki, N.; Yoshida, H.; Fuwa, T.J.; Kinoshita-Toyoda, A.; Toyoda, H.; Hirabayashi, Y.; Ishida, H.; Ueda, R.; Nishihara, S. Drosophila beta1,4-N-acetylgalactosaminyltransferase-A synthesizes the LacdiNAc structures on several glycoproteins and glycosphingolipids (2007), Biochem. Biophys. Res. Commun., 354, 522-527.
[Haines 2007] Haines, N.; Stewart, B.A. Functional roles for beta1,4-N-acetylgalactosaminyltransferase-A in Drosophila larval neurons and muscles (2007), Genetics, 175, 671-679.
[Ramakrishnan 2007] Ramakrishnan, B.; Qasba, P.K. Role of a single amino acid in the evolution of glycans of invertebrates and vertebrates (2007), J. Mol. Biol., 365, 570-576.
[Jacques 2006] Jacques, S.; Rich, J.R.; Ling, C.; Bundle, D.R. Chemo-enzymatic synthesis of GM3 and GM2 gangliosides containing a truncated ceramide functionalized for glycoconjugate synthesis and solid phase applications (2006), Org. Biomol. Chem., 4, 142-154.
[Martinez 2007] Martinez, C.; Hofmann, T.J.; Marino, R.; Dominici, M.; Horwitz, E.M. Human bone marrow mesenchymal stromal cells express the neural ganglioside GD2: a novel surface marker for the identification of MSCs (2007), Blood, 109, 4245-4248.
[Wang 2008] Wang, H.R.; Hsieh, C.Y.; Twu, Y.C.; Yu, L.C. Expression of the human Sda beta-1,4-N-acetylgalactosaminyltransferase II gene is dependent on the promoter methylation status (2008), Glycobiology, 18, 104-113.
[Furukawa 2008] Furukawa, K.; Aixinjueluo, W.; Kasama, T.; Ohkawa, Y.; Yoshihara, M.; Ohmi, Y.; Tajima, O.; Suzumura, A.; Kittaka, D.; Furukawa, K. Disruption of GM2/GD2 synthase gene resulted in overt expression of 9-O-acetyl GD3 irrespective of Tis21 (2008), J. Neurochem., 105, 1057-1066.
[Ootsuka 2008] Ootsuka, S.; Asami, S.; Sasaki, T.; Yoshida, Y.; Nemoto, N.; Shichino, H.; Chin, M.; Mugishima, H.; Suzuki, T. Useful markers for detecting minimal residual disease in cases of neuroblastoma (2008), Biol. Pharm. Bull., 31, 1071-1074.
[Pukin 2008] Pukin, A.; Weijers, C.; van Lagen, B.; Wechselberger, R.; Sun, B.; Gilbert, M.; Karwaski, M.; Florack, D.; Jacobs, B.; Tio-Gillen, A.; van Belkum, A.; Endtz, H.; Visser, G.; Zuilhof, H. GM3, GM2 and GM1 mimics designed for biosensing: chemoenzymatic synthesis, target affinities and 900 MHz NMR analysis (2008), Carbohydr. Res., 343, 636-650.
[Prinetti 2010] Prinetti, A.; Aureli, M.; Illuzzi, G.; Prioni, S.; Nocco, V.; Scandroglio, F.; Gagliano, N.; Tredici, G.; Rodriguez-Menendez, V.; Chigorno, V.; Sonnino, S. GM3 synthase overexpression results in reduced cell motility and in caveolin-1 upregulation in human ovarian carcinoma cells (2010), Glycobiology, 20, 62-77.
[Li 2008] Li, H.; Turley, S.D.; Liu, B.; Repa, J.J.; Dietschy, J.M. GM2/GD2 and GM3 gangliosides have no effect on cellular cholesterol pools or turnover in normal or NPC1 mice (2008), J. Lipid Res., 49, 1816-1828.
[Chen 2010] Chen, L.C.; Brown, A.B.; Cheung, I.Y.; Cheung, N.K.; Kris, M.G.; Krug, L.M. Analysis of GD2/GM2 synthase mRNA as a biomarker for small cell lung cancer (2010), Lung Cancer, 67, 216-220.
[Ohmi 2009] Ohmi, Y.; Tajima, O.; Ohkawa, Y.; Mori, A.; Sugiura, Y.; Furukawa, K.; Furukawa, K. Gangliosides play pivotal roles in the regulation of complement systems and in the maintenance of integrity in nerve tissues (2009), Proc. Natl. Acad. Sci. USA, 106, 22405-22410.
[Song 2011] Song, N.; Kim, S.J.; Kwon, H.Y.; Son, S.W.; Kim, K.S.; Ahn, H.B.; Lee, Y.C. Transcriptional activation of human GM3 synthase (hST3Gal V) gene by valproic acid in ARPE-19 human retinal pigment epithelial cells (2011), BMB Rep., 44, 405-409.
[Suzuki 2011] Suzuki, Y.; Yanagisawa, M.; Ariga, T.; Yu, R.K. Histone acetylation-mediated glycosyltransferase gene regulation in mouse brain during development (2011), J. Neurochem., 116, 874-880.
[Liu 2010] Liu, Y.; Yan, S.; Wondimu, A.; Bob, D.; Weiss, M.; Sliwinski, K.; Villar, J.; Notario, V.; Sutherland, M.; Colberg-Poley, A.M.; Ladisch, S. Ganglioside synthase knockout in oncogene-transformed fibroblasts depletes gangliosides and impairs tumor growth (2010), Oncogene, 29, 3297-3306.
[Miyata 2014] Miyata, M.; Ichihara, M.; Tajima, O.; Sobue, S.; Kambe, M.; Sugiura, K.; Furukawa, K.; Furukawa, K. UVB-irradiated keratinocytes induce melanoma-associated ganglioside GD3 synthase gene in melanocytes via secretion of tumor necrosis factor alpha and interleukin 6 (2014), Biochem. Biophys. Res. Commun., 445, 504-510.
[Harlalka 2013] Harlalka, G.V.; Lehman, A.; Chioza, B.; Baple, E.L.; Maroofian, R.; Cross, H.; Sreekantan-Nair, A.; Priestman, D.A.; Al-Turki, S.; McEntagart, M.E.; Proukakis, C.; Royle, L.; Kozak, R.P.; Bastaki, L.; Patton, M.; Wagner, K.; Coblentz, R.; Price, J.; Mezei, M.; Schlade-Bartusiak, K.; Platt, F.M.; Hurle, M.E.; Crosby, A.H. Mutations in B4GALNT1 (GM2 synthase) underlie a new disorder of ganglioside biosynthesis (2013), Brain, 136, 3618-3624.
[Kreutz 2013] Kreutz, F.; dos Santos Petry, F.; Camassola, M.; Schein, V.; Guma, F.C.; Nardi, N.B.; Trindade, V.M. Alterations of membrane lipids and in gene expression of ganglioside metabolism in different brain structures in a mouse model of mucopolysaccharidosis type I (MPS I) (2013), Gene, 527, 109-114.
[Klein 1987b] Klein, D.; Pohlentz, G.; Schwarzmann, G.; Sandhoff, K. Substrate specificity of GM2 and GD3 synthase of Golgi vesicles derived from rat liver (1987), Eur. J. Biochem., 167, 417-424 .
[Pohlentz 1988b] Pohlentz, G.; Klein, D.; Schwarzmann, G.; Schmitz, D.; Sandhoff, K. Both GA2, GM2, and GD2 synthases and GM1b, GD1a, and GT1b synthases are single enzymes in Golgi vesicles from rat liver (1988), Proc. Natl. Acad. Sci. USA, 85, 7044-7048 .
[Chumpen Ramirez 2017] Chumpen Ramirez, S.; Ruggiero, F.M.; Daniotti, J.L.; Valdez Taubas, J. Ganglioside glycosyltransferases are S-acylated at conserved cysteine residues involved in homodimerisation (2017), Biochem. J., 474, 2803-2816 .